D-erythro-3-Methylmalate (cpd03593) in ModelSEED biochemistry

formula C5H6O5, charge -2, mass 146.0; SMILES C[C@H](C(=O)[O-])[C@@H](O)C(=O)[O-]; InChIKey NPYQJIHHTGFBLN-STHAYSLISA-L

Synonyms: (2R,3S)-2-hydroxy-3-methylbutanedioate; (2R,3S)-3-Methylmalate

KEGG C06032; ChEBI 58511; BiGG r3mmal

Formed in:
- NADH + CO2 + 2-Oxobutyrate <=> NAD + D-erythro-3-Methylmalate (rxn00735, EC 1.1.1.85)
- H2O + Citraconate <=> D-erythro-3-Methylmalate (rxn02751)
Consumed in:
- NAD + D-erythro-3-Methylmalate <=> NADH + H+ + 3-carboxy-2-oxobutanoate (rxn49708)